Organism: Thermoplasma acidophilum (strain ATCC 25905 / DSM 1728 / JCM 9062 / NBRC 15155 / AMRC-C165)

Sub-pathway: L-homocysteine from S-adenosyl-L-homocysteine
Step 1 of 1: Adenosylhomocysteinase, gene ahcY (Ta0469), UniProt Q9HKX4, EC 3.13.2.1
  S-adenosyl-L-homocysteine + H2O = L-homocysteine + adenosine [RHEA:21708]
  Cofactors: NAD(+)
  Location: Cytoplasm
  Evidence for the pathway: by sequence model

Pathway: L-homocysteine biosynthesis (amino-acid biosynthesis) in Thermoplasma acidophilum (strain ATCC 25905 / DSM 1728 / JCM 9062 / NBRC 15155 / AMRC-C165).
